Organism: Enterobacteriales
Source: RegPrecise 3
Regulator type: Transcription factor
Genomes: Erwinia carotovora subsp. atroseptica SCRI1043 (1 genes); Citrobacter koseri ATCC BAA-895 (1 genes); Serratia proteamaculans 568 (1 genes); Enterobacter sp. 638 (1 genes); Escherichia coli str. K-12 substr. MG1655 (1 genes)
Most common sites: TACAGAT-(17)-TTCAGAT-(13)-ATCTGTA-(23)-GTCTGTA, TACAGAA-(17)-TTCAGAT-(13)-ATCTGTA-(23)-ATCTGTA, TACAGAT-(17)-TTCAGAC-(13)-TTTTGTA-(23)-ATCTGTA, TACAGAT-(17)-TTCAGAA-(13)-ATCTGTA-(23)-ATCTGTA, TACAGAT-(17)-TGCAGAT-(13)-GTCTGTA-(23)-ATCTGTA

Regulated gene orthologs, most conserved first:
- yjiS (putative cytoplasmic protein of unknown function DUF1127): 5 of 5 genomes (ECA0226, CKO_03449, Spro_1441, Ent638_0495, b4341)

Regulog: YjiR - Enterobacteriales
Regulator family: GntR/MocR
